An enzyme

Reaction
acetyl-CoA + L-lysine = CoA + N6-acetyl-L-lysine

Reactions in KEGG
L-Lysine + Acetyl-CoA <=> N6-Acetyl-L-lysine + CoA (R00454)

Substrates
acetyl-CoA; L-lysine

Products
CoA; N6-acetyl-L-lysine

Pathways
Lysine degradation (map00310)
Metabolic pathways (map01100)

Name of this enzyme: acetyl-CoA:lysine N6-acetyltransferase
EC 2.3.1.306
Class: Transferases > Acyltransferases > Transferring groups other than aminoacyl groups
Systematic name: acetyl-CoA:L-lysine N6-acetyltransferase
Also called: LYC1 (gene name); lysine N6-acetyltransferase (ambiguous)

Comment
The enzyme catalyses the first step of an L-lysine degradation pathway found in many fungal species. The enzyme is specific for acetyl-CoA as the acetyl donor. cf. EC 2.3.1.32, lysine N-acetyltransferase.

Orthologs
acetyl-CoA:lysine N6-acetyltransferase (LYC1, K18854)

History
EC 2.3.1.306 created 2021

References
Schmidt H et al. Lysine degradation in Candida maltosa: occurrence of a novel enzyme, acetyl-CoA: L-lysine N-acetyltransferase. Arch Microbiol 150:215-218 (1988)
Large PJ and Robertson A. The route of lysine breakdown in Candida tropicalis. FEMS Microbiol Lett 66:209-13 (1991) PMID:1682209
Bode R et al. Characterization of acetyl-CoA: L-lysine N6-acetyltransferase, which catalyses the first step of carbon catabolism from lysine in Saccharomyces cerevisiae. Arch Microbiol 160:397-400 (1993) PMID:8257283
Beckerich JM et al. LYC1 is the structural gene for lysine N-6-acetyl transferase in yeast. Curr Genet 25:24-9 (1994) PMID:8082161
